MNXR185706: reaction in the MetaNetX namespace

Reaction: H(+) + ADP + General-Protein-Substrates + phosphate = ATP + Caseins + H2O
Mass and charge balanced.
Compounds:
- H(+) (MNXM1; mnx:PROTON), H, charge 1, SMILES [H+]
- ADP (MNXM40333; chebi:456216), C10H12N5O10P2, charge -3, SMILES NC1=NC=NC2=C1N=CN2[C@@H]1O[C@H](COP(=O)([O-])OP(=O)([O-])[O-])[C@@H](O)[C@H]1O
- General-Protein-Substrates (MNXM733325; seedM:cpd27149), C4H5N2O3*4, charge 1, SMILES [*][NH2+][C@@H]([*])C(=O)N[C@@H]([*])C(=O)O[*]
- phosphate (MNXM9; chebi:43474), HO4P, charge -2, SMILES [H]OP(=O)([O-])[O-]
- ATP (MNXM3; chebi:30616), C10H12N5O13P3, charge -4, SMILES NC1=NC=NC2=C1N=CN2[C@@H]1O[C@H](COP(=O)([O-])OP(=O)([O-])OP(=O)([O-])[O-])[C@@H](O)[C@H]1O
- Caseins (MNXM497010; seedM:cpd26680), C4H5N2O3*4, charge 1, SMILES [*][NH2+][C@@H]([*])C(=O)N[C@@H]([*])C(=O)O[*]
- H2O (WATER; mnx:WATER), H2O, charge 0, SMILES [H]O[H]
EC numbers: 5.6.1.a; 5.6.1.b

The same reaction in each source database:
- ModelSEED rxn44404: H2O + ATP + Caseins = ADP + Phosphate + H+ + General-Protein-Substrates
